Pathway: phospholipid metabolism
Organism: Streptococcus pyogenes serotype M6 (strain ATCC BAA-946 / MGAS10394)

Class: Lipid metabolism

Member: Phosphate acyltransferase, gene plsX (M6_Spy0069), UniProt Q5XEF9, EC 2.3.1.274
  a fatty acyl-[ACP] + phosphate = an acyl phosphate + holo-[ACP] [RHEA:42292]
  Location: Cytoplasm
  Function: Catalyzes the reversible formation of acyl-phosphate (acyl-PO(4)) from acyl-[acyl-carrier-protein] (acyl-ACP). This enzyme utilizes acyl-ACP as fatty acyl donor, but not acyl-CoA.
  Evidence for the pathway: by sequence model
Member: Glycerol-3-phosphate acyltransferase, gene plsY (M6_Spy0727), UniProt Q5XCK1, EC 2.3.1.275
  an acyl phosphate + sn-glycerol 3-phosphate = a 1-acyl-sn-glycero-3-phosphate + phosphate [RHEA:34075]
  Location: Cell membrane; Multi-pass membrane protein
  Evidence for the pathway: by sequence model
